MNXR196934: reaction in the MetaNetX namespace

Reaction: (2E)-geranyl diphosphate (MNXM100) + 5-hydroxyanthrotainin (MNXM1368222) = diphosphate (MNXM11) + Previridicatumtoxin (MNXM1368248)
Mass and charge balanced.

The same reaction in each source database:
- ModelSEED rxn43171: Geranyldiphosphate + 5-hydroxyanthrotainin = PPi + H+ + previridicatumtoxin
